Relations of Homo sapiens SLC44A3-AS1 in Comparative Toxicogenomics Database, through Pathway Commons

SLC44A3-AS1 is affected by benzo[a]pyrene [PMID 30157460]; mono(2-ethylhexyl) phthalate [PMID 29385630].